Left side:
- N-(hexanoyl)sphing-4-enine: CHEBI:63867; formula C24H47NO3, charge 0; SMILES CCCCCCCCCCCCC/C=C/[C@@H](O)[C@H](CO)NC(=O)CCCCC
- H2O [water]: CHEBI:15377; formula H2O, charge 0; SMILES O
Right side:
- hexanoate: CHEBI:17120; formula C6H11O2, charge -1; SMILES CCCCCC(=O)[O-]
- sphing-4-enine [sphingosine(1+)]: CHEBI:57756; formula C18H38NO2, charge 1; SMILES CCCCCCCCCCCCC/C=C/[C@@H](O)[C@@H]([NH3+])CO
Reaction SMILES (left to right): CCCCCCCCCCCCC/C=C/[C@@H](O)[C@H](CO)NC(=O)CCCCC.[H]O[H]>>CCCCCC(=O)[O-].CCCCCCCCCCCCC/C=C/[C@@H](O)[C@@H]([NH3+])CO
Status: approved, chemically balanced.

Enzymes curated in Swiss-Prot (14 proteins, 9 organisms):
- Homo sapiens (Human): ASAH1, Acid ceramidase (Q13510; physiological direction left-to-right; experimental; PMID:7744740); ACER2, Alkaline ceramidase 2 (Q5QJU3; physiological direction left-to-right; experimental; PMID:20089856); ASAH2, Neutral ceramidase (Q9NR71; physiological direction left-to-right; experimental; PMID:15946935, PMID:30154232)
- Mycobacterium tuberculosis (strain ATCC 25618 / H37Rv): Rv0669c, Neutral ceramidase (O06769; experimental; PMID:20139604)
- Balaenoptera acutorostrata scammoni (North Pacific minke whale) (Balaenoptera davidsoni): ASAH1, Acid ceramidase (A0A383ZFX3; physiological direction left-to-right; by similarity)
- Bos taurus (Bovine): ASAH1, Acid ceramidase (Q17QB3; physiological direction left-to-right; by similarity)
- Heterocephalus glaber (Naked mole rat): ASAH1, Acid ceramidase (A0A0P6JG37; by similarity)
- Macaca fascicularis (Crab-eating macaque) (Cynomolgus monkey): ASAH1, Acid ceramidase (Q60HH4; physiological direction left-to-right; by similarity)
- Mus musculus (Mouse): Acer2, Alkaline ceramidase 2 (Q8VD53; physiological direction left-to-right; by similarity); Asah2, Neutral ceramidase (Q9JHE3; physiological direction left-to-right; by similarity); Asah1, Acid ceramidase (Q9WV54; physiological direction left-to-right; by similarity)
- Pan troglodytes (Chimpanzee): ASAH1, Acid ceramidase (A5A6P2; physiological direction left-to-right; by similarity)
- Rattus norvegicus (Rat): Asah1, Acid ceramidase (Q6P7S1; physiological direction left-to-right; by similarity); Asah2, Neutral ceramidase (Q91XT9; physiological direction left-to-right; by similarity)

Literature: PMID:7744740, PMID:20089856, PMID:20139604

These participants make up RHEA:41295: N-(hexanoyl)sphing-4-enine + H2O = hexanoate + sphing-4-enine
Gene Ontology function: GO:0017040 N-acylsphingosine amidohydrolase activity
Specific form of: an N-acylsphing-4-enine + H2O = sphing-4-enine + a fatty acid (RHEA:20856)
